# ppt2, palmitoyl-protein thioesterase 2 (Danio rerio)

Lipid-related gene in the LIPID MAPS Proteome Database (LMP012322). Gene ID 100126133. UniProt A3KPZ6.

Synonyms: zgc:174932
GO function: palmitoyl-(protein) hydrolase activity (IEA)
GO process: cellular protein modification process (IEA)
Domains: Alpha/Beta hydrolase fold; Palmitoyl protein thioesterase